Regulon: Cobalamin regulon
Species: Shewanella amazonensis SB2B
Database: RegPrecise 3
Biological process: Cobalamin biosynthesis
Effector: Adenosylcobalamin
Regulator family: RF00174
Regulog: Cobalamin - Shewanellaceae
Regulator type: RNA regulatory element
Size: 8 genes in 2 operons
Method: comparative genomics reconstruction; positions are relative to the first gene's start codon

Regulated operons:
- btuD-btuC-cobT-cobS-cobU-cbiP-btuR. Element: CGGTCATTCACGCCA... at -250 (score 61). Genes: btuD (Sama_0760): Vitamin B12 ABC transporter, ATPase component BtuD; btuC (Sama_0761): Vitamin B12 ABC transporter, permease component BtuC; cobT (Sama_0762): Nicotinate-nucleotide--dimethylbenzimidazole phosphoribosyltransferase (EC 2.4.2.21); cobS (Sama_0763): Cobalamin synthase; cobU (Sama_0764): Adenosylcobinamide-phosphate guanylyltransferase (EC 2.7.7.62); cbiP (Sama_0765): Cobyric acid synthase; btuR (Sama_0766): Cob(I)alamin adenosyltransferase (EC 2.5.1.17).
- btuB. Element: CTTTATTGTCAGCCT... at -221 (score 91.2). Genes: btuB (Sama_2631): Outer membrane vitamin B12 receptor BtuB.
